Pathway figure: Metabolic engineering for diterpene production in engineered C
Paper: Bacterial biosynthesis of abietane-type diterpene ferruginol from glucose. Hyun Jeong Lee, et al. Microb Cell Fact. 2025;24(NA). PMC11921516, F1
Automatic matches of the figure's words to Homo sapiens gene names (unchecked): GGPS1, PAEP, PREP, PTPN22, MSX2, CPP, POR

Caption: Metabolic engineering for diterpene production in engineered C. glutamicum. The metabolic pathway for diterpene production in engineered C. glutamicum was divided into four distinct modules: OverMEP, GGPPS, DiTPS, and P450R. The parental strain, C. glutamicum HL01, was transformed with a series of plasmids, each encoding genes corresponding to these specific metabolic modules. The native pyc and crtB genes (shown in red) were inactivated in the strain HL01. See the Table 1 for the strains and plasmids used in this study. Abbreviations: Metabolite: G3P, glyceraldehyde 3-phosphate; Pyr, Pyruvate; DXP, 1-deoxy-D-xylulose 5-phosphate; IPP, isopentenyl diphosphate; DMAPP, dimethylallyl diphosphate; FPP, farnesyl diphosphate; GGPP, geranylgeranyl diphosphate; Enzyme: Dxs DXP synthase; Idi, isopentenyl diphosphate isomerase; GGPPS, Bts1, or IdsA, geranylgeranyl diphosphate synthase; ERG20(F96C), farnesyl diphosphate synthase; CPS, Class-II copalyl diphosphate synthase; KSL, Class-I kaurene synthase-like; CYP76AH1, cytochrome P450 oxidase; CPR, cytochrome P450 reductase
